Organism: Homo sapiens

Complexes listed under this subunit:
1. [this subunit] x8 [PDB; PDB:2nxp]

Subunit: TAF5